MNXR192562: reaction in the MetaNetX namespace

Reaction: (+)-6-hydroxypinoresinol + Acceptor + H2O = a reduced two electron carrier + 4-(4-hydroxy-3-methoxyphenyl)-tetrahydro-3H-furo[3,4-c]furan-1-one + 2-methoxyhydroquinone
Not balanced or not checked.

The same reaction in each source database:
- MetaCyc RXN-19410: (+)-6-hydroxypinoresinol + H2O + an oxidized electron carrier => 4-(4-hydroxy-3-methoxyphenyl)-tetrahydro-3H-furo[3,4-c]furan-1-one + 2-methoxyhydroquinone + a reduced two electron carrier
- ModelSEED rxn41410: H2O + Acceptor + (+)-6-hydroxypinoresinol = Donor-H2 + 2-methoxyhydroquinone + 4-(4-hydroxy-3-methoxyphenyl)-tetrahydro-3H-furo[3,4-c]furan-1-one
